Organism: Methanosarcina acetivorans (strain ATCC 35395 / DSM 2834 / JCM 12185 / C2A)

Sub-pathway: D-ribose 5-phosphate from D-ribulose 5-phosphate (non-oxidative stage)
Step 1 of 1: Ribose-5-phosphate isomerase A, gene rpiA (MA_1683), UniProt Q8TQ69, EC 5.3.1.6
  aldehydo-D-ribose 5-phosphate = D-ribulose 5-phosphate [RHEA:14657]
  Evidence for the pathway: by sequence model

Pathway: pentose phosphate pathway (carbohydrate degradation) in Methanosarcina acetivorans (strain ATCC 35395 / DSM 2834 / JCM 12185 / C2A).
